Caption: IL-1 Signaling pathway and downstream effector moleculesIL-1R - interleukin-1 receptor; IL-1RAcP - IL-1 receptor accessory protein; TIR - Toll/interleukin-1 receptor kinase; MyD88 - myeloid differentiation factor 88; IRAK - IL-1R associated kinase; TRAF-6 - tumor necrosis factor receptor-associated factor-6; SERCA - sarcoplasmic/endoplasmic reticulum calcium ATPase; NOS - nitric oxide synthase; TNF-α - tumor necrosis factor-α
Paper: Role of interleukins in heart failure with reduced ejection fraction. Oliwia Anna Segiet, et al. Anatol J Cardiol. 2019;22(6):287-299. PMC6955051, F1
Pathway figure: Role of interleukins in heart failure with reduced ejection fraction
